Organism: Homo sapiens
Source: HumanCyc 17.1

Reaction steps:
1. NAD(P)+ + H2O + L-glutamate <=> ammonia + NAD(P)H + 2 H+ + 2-oxoglutarate (EC 1.4.1.3)
   enzyme: glutamate dehydrogenase, encoded by GLUD2; evidence: experimental, PMID 8207021. Note: Glutamate dehydrogenases (GDHs) are homohexameric mitochondrial matrix enzymes that catalyze the reversible oxidative deamination of L-glutamate to 2-oxoglutarate and ammonia. Mammalian GDHs are unusual enzymes, in that they are able to use either NAD or NADP as a co-factor. Two GDH enzymes are knowns in humans. GDH1 is expressed at high levels in liver, brain, pancreas and kidney, but not in muscle. GDH2 is encoded by an X chromosome-linked intronless gene, designated GLUD2, and is expressed in human retina, testis, and, at lower levels, brain [PMID 8207021]. Allosteric control of mammalian GDH activity by positive effectors (e.g. ADP and L-leucine) and negative effectors (e.g. GTP) has been studied extensively [PMID 11903050].
   enzyme: Glutamate dehydrogenase 1, mitochondrial, encoded by GLUD1; located in mitochondrion
   enzyme: Glutamate dehydrogenase 2, mitochondrial, encoded by GLUD2; located in mitochondrion
   enzyme: glutamate dehydrogenase, encoded by GLUD1; inhibited by GTP; evidence: experimental, PMID 753382, 11903050. Note: Glutamate dehydrogenases (GDHs) are homohexameric mitochondrial matrix enzymes that catalyze the reversible oxidative deamination of L-glutamate to 2-oxoglutarate and ammonia. Mammalian GDHs are unusual enzymes, in that they are able to use either NAD or NADP as a co-factor. Two GDH enzymes are knowns in humans. GDH1 is expressed at high levels in liver, brain, pancreas and kidney, but not in muscle. GDH2 is encoded by an X chromosome-linked intronless gene, designated GLUD2, and is expressed in human retina, testis, and, at lower levels, brain [PMID 8207021]. Allosteric control of mammalian GDH activity by positive effectors (e.g. ADP and L-leucine) and negative effectors (e.g. GTP) has been studied extensively [PMID 11903050]. Nonequilibrium pH gradient gel electrophoresis performed on GDH1 purified from brain showed that the purified enzyme consists of four major isoproteins with different abundance, isoelectric points, and molecular weights [PMID 2573605].

Genes (2): GLUD2, GLUD1

Pathway name: glutamate degradation X

Identifier: PWY-5766
Pathway class: L-glutamate Degradation
Evidence: computational, experimental
References: PMID 14949

Summary:
In this pathway L-glutamate is deaminated by an NAD(P)-dependent dehydrogenase, forming ammonia and 2-oxoglutarate, which is then fed to the TCA cycle I (prokaryotic). The deamination of L-glutamate is a key reaction not only in the degradation of L-glutamate, but also in the degradation of several other amino acids. L-arginine, L-glutamine, L-histidine, and L-proline are all converted to L-glutamate during their catabolism [PMID 3289795]. The enzymes catalyzing the deamination of L-glutamate are the ubiquitous glutamate dehydrogenases (GDHs). GDHs catalyze a reversible reaction, and are involved in both the anabolic function of glutamate biosynthesis and the catabolic function of glutamate utilization. The mammalian GDHs, which are located in the mitochonrial matrix, are capable of using both NAD+ and NADP+ as cofactors (EC 1.4.1.3). Although the NADP+-specific enzymes are capable of catalyzing a reversible reaction, they are believed to take part only in the anabolic reactions of glutamate biosynthesis (see L-glutamate biosynthesis III).
